LSR1 (SGD:S000006478)
Organism: Saccharomyces cerevisiae S288C
Type: Gene Ontology causal activity model

Annotated activities:
- LSR1 acts in mRNA splicing, via spliceosome [genetic interaction: PMID 11158289]
- LSR1 acts in mRNA 5'-splice site recognition [direct assay: PMID 18084028]
- LSR1 has pre-mRNA 5'-splice site binding [direct assay: PMID 18084028]
Other statements:
- LSR1 (part of U2 snRNP) [author statement supported by traceable reference: PMID 2977088]